One subsystem of iCN900, a genome-scale metabolic model of Clostridioides difficile 630: 15 reactions and 14 genes.

reaction | equation | compartment | EC | gene rule | PMID
SR1_1 | H+ + NADH + D-Proline + Selenoprotein → 5-aminopentanoate + NAD+ + Proton motive force | cytosol | - | (prdA and prdB) or (prdF and prdE and prdD) | -
SR6 | Acetyl-CoA + CO2 + NAD+ + NADPH + Proton motive force → CoA + L-Malate + NADH + NADP+ | cytosol | - | - | -
SR4 | 2 methylbutyraldehyde + CoA + NAD+ ⇌ 3 H+ + Isobutyryl-CoA + NADH | cytosol | - | eutE | -
PIBT | Isobutyryl-CoA + Phosphate → CoA + Isobutanoylphosphate | cytosol | - | ptb | -
SR3 | ADP + H+ + Isobutanoylphosphate → ATP + Isobutyric acid | cytosol | - | - | -
SR5 | Glycine betaine + Phosphate + Reduced thioredoxin → Acetyl phosphate + H2O + Trimethylamine + Oxidized thioredoxin | cytosol | - | (grdB and grdC and grdX) or (grdD and grdA and grdX) | -
OIVD2E | (S)-3-Methyl-2-oxopentanoate + CoA + 4 H+ + NAD+ → CO2 + 2-methylbutanoyl-CoA + NADH | cytosol | - | - | -
M2BCT | 2-methylbutanoyl-CoA + Phosphate → CoA + 3 H+ + 2-methylbutanoyl-phosphate | cytosol | - | - | -
OAKGB | ADP + 2-methylbutanoyl-phosphate → ATP + 2-Methylbutyric acid | cytosol | - | - | -
Branched-chain-amino-acid transaminase | (S)-3-Methyl-2-oxopentanoate + L-Glutamate → 2-Oxoglutarate + L-Isoleucine | cytosol | - | - | -
D-alanine transaminase | 2-Oxoglutarate + D-Alanine → D-Glutamate + Pyruvate | cytosol | 2.6.1.21 | scrK | -
2-oxoisovalerate dehydrogenase (acylating; 4-methyl-2-oxopentaoate) | 4-Methyl-2-oxopentanoate + CoA + NAD+ → CO2 + Isovaleryl-CoA + NADH | cytosol | 1.2.1.25 | - | -
PTA2E | Isovaleryl-CoA + Phosphate → CoA + 4 H+ + Propanoyl phosphate | cytosol | - | ptb | -
IPPT | ADP + Propanoyl phosphate ⇌ ATP + Isovalerate | cytosol | - | - | -
VOR2bE | 3-Methyl-2-oxobutanoate + CoA + Oxidized ferredoxin → CO2 + Reduced ferredoxin + H+ + Isobutyryl-CoA | cytosol | - | CD630_01160 | -

Subsystem: Stickland Reaction